cobinamide-P guanyltransferase (Bifunctional adenosylcobalamin biosynthesis protein cobU, cobU, UniProt P0AE76)

Organism: Escherichia coli K-12
EC: 2.7.1.156; 2.7.7.62
Copies in the complex: 2

Reactions catalysed:
adenosylcobinamide phosphate + Guanosine triphosphate + Hydrogen Ion => Pyrophosphate + Adenosylcobinamide-GDP

Function:
Involved in nucleotide binding. ATP-dependent phosphorylation of adenosylcobinamide and adds GMP to adenosylcobinamide phosphate.